L-ascorbate degradation in Salmonella dublin (strain CT_02021853)

Class: Cofactor degradation

Sub-pathway: D-xylulose 5-phosphate from L-ascorbate
Step 1 of 4: Probable L-ascorbate-6-phosphate lactonase UlaG, gene ulaG (SeD_A4779), UniProt B5FS94, EC 3.1.1.-
  L-ascorbate 6-phosphate + H2O = 3-dehydro-L-gulonate 6-phosphate [RHEA:28803]
  Cofactors: a divalent metal cation
  Location: Cytoplasm
  Function: Probably catalyzes the hydrolysis of L-ascorbate-6-P into 3-keto-L-gulonate-6-P. Is essential for L-ascorbate utilization under anaerobic conditions.
  Evidence for the pathway: by sequence model
Step 2 of 4: 3-keto-L-gulonate-6-phosphate decarboxylase UlaD, gene ulaD (SeD_A4783), UniProt B5FS97, EC 4.1.1.85
  3-dehydro-L-gulonate 6-phosphate + H(+) = L-xylulose 5-phosphate + CO2 [RHEA:14353]
  Cofactors: Mg(2+)
  Evidence for the pathway: by sequence model
Step 3 of 4: L-ribulose-5-phosphate 3-epimerase UlaE, gene ulaE (SeD_A4784), UniProt B5FS98, EC 5.1.3.22
  L-ribulose 5-phosphate = L-xylulose 5-phosphate [RHEA:18497]
  Function: Catalyzes the isomerization of L-xylulose-5-phosphate to L-ribulose-5-phosphate. Is involved in the anaerobic L-ascorbate utilization.
  Evidence for the pathway: by sequence model
